SB 211475
Rattus norvegicus, Comparative Toxicogenomics Database, MeSH C086740

Effects on cell and tissue processes:
- SB 211475 inhibits the reaction [adenosine diphosphate-ferric chelate results in increased membrane lipid catabolic process], in Mitochondria, Liver (PMID 11082437)
